Curated chemical-gene interactions, Comparative Toxicogenomics Database
Organism: Brugia malayi

The compound results in increased activity of protein:
- GSR (PMID 12659765)

Compound: Vitamin K 3 (MeSH D024483)
